Fam162a (MGI:MGI:1917436)
GO-CAM causal activity model. Organism: Mus musculus.

Annotated activities:
- Fam162a has no recorded molecular function [no data found: GO_REF:0000015]
Other statements:
- Fam162a (located in mitochondrion) [high throughput direct assay: PMID 18614015]